CNN1 (calponin 1, basic, smooth muscle)
Signalling relations curated in SPIKE. Organism: Homo sapiens.

- Interacts with: TPM3 (IP) [PMID 16189514]; CALM1 (IP) [PMID 16189514]